MNXR146263: 3-hydroxy-behenoyl-CoA dehydratase

Reaction: (3R)-hydroxydocosanoyl-CoA = (2E)-docosenoyl-CoA + H2O
Mass and charge balanced.
Compounds:
- (3R)-hydroxydocosanoyl-CoA (MNXM1363771; chebi:76375), C43H74N7O18P3S, charge -4, SMILES CCCCCCCCCCCCCCCCCCC[C@@H](O)CC(=O)SCCNC(=O)CCNC(=O)[C@H](O)C(C)(C)COP(=O)([O-])OP(=O)([O-])OC[C@H]1O[C@@H](N2C=NC3=C2N=CN=C3N)[C@H](O)[C@@H]1OP(=O)([O-])[O-]
- (2E)-docosenoyl-CoA (MNXM741760; chebi:74692), C43H72N7O17P3S, charge -4, SMILES CCCCCCCCCCCCCCCCCCC/C=C/C(=O)SCCNC(=O)CCNC(=O)[C@H](O)C(C)(C)COP(=O)([O-])OP(=O)([O-])OC[C@H]1O[C@@H](N2C=NC3=C2N=CN=C3N)[C@H](O)[C@@H]1OP(=O)([O-])[O-]
- H2O (WATER; mnx:WATER), H2O, charge 0, SMILES [H]O[H]
EC numbers: 4.2.1.-; 4.2.1.119 (enoyl-CoA hydratase 2); 4.2.1.134 (very-long-chain (3R)-3-hydroxyacyl-CoA dehydratase)

The same reaction in each source database:
- MetaCyc RXN-13303: (3R)-3-hydroxybehenoyl-CoA => trans-docos-2-enoyl-CoA + H2O
- Rhea 39187: (3R)-hydroxydocosanoyl-CoA = (2E)-docosenoyl-CoA + H2O
- ModelSEED rxn22098 (3-hydroxy-behenoyl-CoA dehydratase; (3R)-3-hydroxyacyl-CoA hydro-lyase; 2-enoyl-CoA hydratase 2; AtECH2; D-3-hydroxyacyl-CoA hydro-lyase; D-specific 2-trans-enoyl-CoA hydratase; ECH2; MFE-2; MaoC; PhaJAc; RXN-13303.c; enoyl-CoA hydratase 2): (3R)-3-hydroxy-behenoyl-CoA = H2O + (2E)-docosenoyl-CoA
- ModelSEED rxn22102 (3-hydroxy-behenoyl-CoA dehydratase; (3R)-3-hydroxyacyl-CoA hydro-lyase; 2-enoyl-CoA hydratase 2; AtECH2; D-3-hydroxyacyl-CoA hydro-lyase; D-specific 2-trans-enoyl-CoA hydratase; ECH2; MFE-2; MaoC; PhaJAc; RXN-13303.r; enoyl-CoA hydratase 2): (3R)-3-hydroxy-behenoyl-CoA = H2O + (2E)-docosenoyl-CoA
- ModelSEED rxn37289 (AtECH2; (3R)-3-hydroxyacyl-CoA hydro-lyase; 2-enoyl-CoA hydratase 2; 3-hydroxy-behenoyl-CoA dehydratase; D-3-hydroxyacyl-CoA hydro-lyase; D-specific 2-trans-enoyl-CoA hydratase; ECH2; MFE-2; MaoC; PhaJAc; RXN-7699.x.metaexp.CPD-14276_CPD-14281; enoyl-CoA hydratase 2): (3R)-3-hydroxy-behenoyl-CoA = H2O + (2E)-docosenoyl-CoA
